Regulon: YdcR regulon
Species: Ralstonia eutropha JMP134
Database: RegPrecise 3
Regulator family: GntR/MocR
Regulator locus tag: Reut_B3939
Regulog: YdcR - Ralstonia
Regulator type: Transcription factor
Size: 5 genes in 2 operons
Method: comparative genomics reconstruction; positions are relative to the first gene's start codon

Regulated operons:
Operon PF01654-PF02322
  Site: CTCTGATACGGTCTT-(9)-TTTTGCTTCTGTTCT at -290 (score 8.5)
  PF01654 (Reut_B4284): Cytochrome d ubiquinol oxidase subunit I (EC 1.10.3.-)
  PF02322 (Reut_B4285): Cytochrome d ubiquinol oxidase subunit II (EC 1.10.3.-)
Operon h16_A1590-COG3258-h16_A1592
  Site: ATCTGATATGCAAGA-(9)-ATCTGCTGCTGTCAT at -119 (score 8.4)
  h16_A1590 (Reut_A1452): putative three-component membrane-bound alcohol deshydrogenase, subunit III (AdhS)
  COG3258 (Reut_A1453): Putative diheme cytochrome c-553
  h16_A1592 (Reut_A1454): putative three-component membrane-bound alcohol deshydrogenase
